CD163 in atherosclerosis
The role of tumor necrosis factor-like weak inducer of apoptosis in atherosclerosis via its two different receptors. Hengdao Liu, et al. Exp Ther Med. 2017 Aug;14(2):891-897. PMC5526183, F2

CD163 in atherosclerosis. (A) Hb may be scavenged by CD163. Once released from erythrocytes, Hb binds to Hp to form complexes, resulting in exposure of a neo-epitope that is able to combine with CD163. Once this receptor-ligand complex is delivered to early endosomes through endocytosis, CD163 enters an alternative pathway by dissociating and is recycled to cell membrane, whereas Hb-Hp continues its metabolism within the lysosomes. Regulated by the rate-limiting enzyme, HO-1, Hb-Hp metabolism produces anti-inflammatory molecules, including biliverdin, Fe2+ and CO. Conversely, HO-1 and CD163 production may be upregulated by IL-10, whose production is triggered by Hb-Hp-CD163 binding through activating the intracellular signaling pathway. (B) CD163-expressing macrophages recognize and internalize TWEAK, resulting in a decrease of sTWEAK. TWEAK, tumor necrosis factor-like weak inducer of apoptosis; sTWEAK, soluble TWEAK; HO-1, heme oxygenase-1; CD163, cluster of differentiation 163; Hb, hemoglobin; Hp, haptoglobin; IL, interleukin; CO, carbon monoxide; Fe2+, Iron2+.

Text mining of the figure suggests these Homo sapiens genes: CD163, IL10, TNFSF12
